alectinib
Type: chemical
Organism: Homo sapiens
Identifier: CHEBI:90936

Targets:
- alectinib (chemical) down-regulates ALK by chemical inhibition. Other